An enzyme

This enzyme is Transferred to 1.21.99.5.
EC 1.97.1.8
Class: Oxidoreductases > Other oxidoreductases > Sole sub-subclass for oxidoreductases that do not belong in the other subclasses

## Comment
Transferred entry: tetrachloroethene reductive dehalogenase. Now EC 1.21.99.5, tetrachloroethene reductive dehalogenase

## History
EC 1.97.1.8 created 2001, deleted 2017
